This is a mathematical model studies how specific immune system components, namely dendritic cells and cytotoxic T-cells, interact with different cancer cell types, specifically cancer stem cells (CSCs) and non-CSCs. The effects of two types of immunotherapy are modeled, namely dendritic cell vaccines and T-cell adoptive therapy.
Publication: Mathematical modelling of cancer stem cell-targeted immunotherapy. | Sigal D, Przedborski M, Sivaloganathan D, Kohandel M | Mathematical biosciences , 12/ 2019 , Volume 318 , pages: 108269 , PubMed ID: 31622595 | Schulich School of Medicine and Dentistry, University of Western Ontario, ON N6A 3K7 Canada. | The cancer stem cell hypothesis states that tumors are heterogeneous and comprised of several different cell types that have a range of reproductive potentials. Cancer stem cells (CSCs), represent one class of cells that has both reproductive potential and the ability to differentiate. These cells are thought to drive the progression of aggressive and recurring cancers since they give rise to all other constituent cells within a tumor. With the development of immunotherapy in the last decade, the specific targeting of CSCs has become feasible and presents a novel therapeutic approach. In this paper, we construct a mathematical model to study how specific components of the immune system, namely dendritic cells and cytotoxic T-cells interact with different cancer cell types (CSCs and non-CSCs). Using a system of ordinary differential equations, we model the effects of immunotherapy, specifically dendritic cell vaccines and T-cell adoptive therapy, on tumor growth, with and without chemotherapy. The model reproduces several results observed in the literature, including temporal measurements of tumor size from in vivo experiments, and it is used to predict the optimal treatment schedule when combining different treatment modalities. Importantly, the model also demonstrates that chemotherapy increases tumorigenicity whereas CSC-targeted immunotherapy decreases it.

Format: SBML (L2V4)

Annotations: hasTaxon (1 statement); Taxonomy Mus musculus; hasProperty (4 statements)

This describes Sigal2019 - Mathematical modelling of cancer stem cell-targeted immunotherapy (BioModels MODEL1911270001).